Agmatine biosynthesis in Sulfurisphaera tokodaii (strain DSM 16993 / JCM 10545 / NBRC 100140 / 7) (Sulfolobus tokodaii)

Class: Amine and polyamine biosynthesis

Sub-pathway: agmatine from L-arginine
Step 1 of 1: Arginine decarboxylase proenzyme, gene STK_13480, UniProt Q971K9, EC 4.1.1.19
  L-arginine + H(+) = agmatine + CO2 [RHEA:17641]
  Cofactors: pyruvate
  Function: Specifically catalyzes the decarboxylation of L-arginine to agmatine. Has no S-adenosylmethionine decarboxylase (AdoMetDC) activity.
  Evidence for the pathway: by sequence model
